Travoprost Predicted Metabolism Pathway (SMP0174734, PW176412)

Organism: Homo sapiens
Category: Metabolite Pathway / Metabolic

Summary
Metabolites of Travoprost are predicted with biotransformer.

Proteins
Cytochrome P450 3A4 (CYP3A4, P08684)

Compounds and other labels in the diagram
Liver; Travoprost

References
PMID 35536252, PMID 11181494, PMID 3460094, PMID 3267210